Pathway figure: Cross-inhibition between the PI3K/AKT/mTOR and RAF/MEK/ERK pathways
Paper: Steroidal saponins: Natural compounds with the potential to reverse tumor drug resistance (Review). Aiping Cui, et al. Oncol Lett. 2024 Dec;28(6). PMC11484340, F3
Candidate Homo sapiens genes, from OCR of the figure and alias matching: PTEN, PDK1, TSC1, TSC2, MDM2, BAD

Caption: Cross-inhibition between the PI3K/AKT/mTOR and RAF/MEK/ERK pathways. AKT negatively regulates ERK activation by phosphorylating and inactivating RAF, while MEK suppresses the PI3K signaling pathway by promoting the membrane localization of PTEN, thereby achieving the negative regulation between the two pathways. PI3K, phosphatidylinositol-3 kinase; AKT, protein kinase B; mTOR, mammalian target of rapamycin; RAF, rapidly accelerated fibrosarcoma; MEK, mitogen-activated protein kinase kinase; ERK, extracellular signal-regulated kinase; PTEN, phosphatase and tensin homologue
